MNXR168084: reaction in the MetaNetX namespace

Reaction: (3R)-hydroxyhexadecanoyl-[ACP] = (2E)-hexadecenoyl-[ACP] + H2O
Not balanced or not checked.
Compounds:
- (3R)-hydroxyhexadecanoyl-[ACP] (MNXM1091260; rheaG:9650)
- (2E)-hexadecenoyl-[ACP] (MNXM1091261; rheaG:9651)
- H2O (WATER; mnx:WATER), H2O, charge 0, SMILES [H]O[H]

The same reaction in each source database:
- Rhea 41908: (3R)-hydroxyhexadecanoyl-[ACP] = (2E)-hexadecenoyl-[ACP] + H2O
